Pathway: tricarboxylic acid cycle
Organism: Ignicoccus hospitalis (strain KIN4/I / DSM 18386 / JCM 14125)

Class: Carbohydrate metabolism

Sub-pathway: succinate from succinyl-CoA (ligase route)
Step 1 of 1: Succinate--CoA ligase [ADP-forming] subunit beta, gene sucC (Igni_0086), UniProt A8A8L8, EC 6.2.1.5
  succinyl-CoA + ADP + phosphate => succinate + ATP + CoA [RHEA:17661]
  succinyl-CoA + GDP + phosphate => GTP + succinate + CoA [RHEA:22120]
  Cofactors: Mg(2+)
  Evidence for the pathway: by sequence model
